Organism: Homo sapiens

Regulation collected from pathway and interaction resources:
Signalling regulators without a cited paper, each activates [this gene product]: TP73 [Wang]
ESR1 (Estrogen receptor) regulates transcription of [this gene product] [HTRIdb; PMID 18414489]
Small molecules without a cited paper, each acts on [this gene product]: 60750 [CancerDrugsDB]
Binding partners, no direction known: BAG4 [HINT, IntAct, Lit-BM-17; PMID 33961781, 25036637, 24778252]; DCP1A [HINT, IntAct, SPIKE; PMID 16364915, 19966221, 35271311, 17145710]; DCP2 [HINT, HPRD, IntAct, Lit-BM-17, SPIKE; PMID 16364915, 33961781, 15231747, 24778252, 26186194, 17145710]; DDX6 [HINT, SPIKE; PMID 16364915, 33961781, 35271311, 17145710]; EDC3 [HINT, HuRI, IntAct, SPIKE; PMID 16364915, 33961781, 35271311, 21516116, 25416956, 29892012, 17145710]; EDC4 [HINT, Lit-BM-17; PMID 21672539, 25036637]; NSMAF [DIP, Lit-BM-17; PMID 26133670]; SMAD4 [HPRD, SPIKE; PMID 15231748]

Intercellular roles and location: intracellular

Target: DCP1B
Identifier: Q8IZD4
Protein name: mRNA-decapping enzyme 1B